PES1
Organism: Homo sapiens

Complexes listed under this subunit:
1. DDX27-PeBoW complex: PES1, BOP1, DDX27, WDR12 [CORUM; PMID 25825154]
2. PeBoW complex: PES1, BOP1, WDR12 [CFinder, CORUM, Compleat, ComplexPortal, hu.MAP2; PMID 16043514, 14755292, 12110181, 24120868, 17353269]